Protein complexes predicted from mass spectrometry experiments, hu.MAP 3.0, confidence level 1 of 6 (1 is the highest)
Organism: Homo sapiens

Complex 00160.1: PRRC2A, GIGYF2
Complex 00161.1: DEDD, FBXO21, CCNF, SKP1, CUL1, FBXO31, FBXW9, FBXL16, TTC9C, FBXO36, FBXO22, FBH1, KDM2B, FBXL8, FBXL18, FBXL15, FBXO44, FBXL4, FBXO4, KDM2A
Complex 00162.1: RIMOC1, IFRD1, GPR17, DOP1A
Complex 00163.1: HSD17B13, SLC22A17, TSPAN10
Complex 00164.1: CKAP5, SLAIN1, SLAIN2, TACC3
Complex 00165.1: FAM86B1, SEPHS2, Q9NVL1
Complex 00166.1: EPHB1, ACSM3, PARG, SPSB4, SPSB1, TTC1, SIK2, SH2B1, SACS, CDC14A
Complex 00167.1: AXDND1, UNC5CL
Complex 00168.1: C5orf22, WBP11
Complex 00169.1: UBL3, KIT, MOSPD1, EDAR
Complex 00170.1: FAHD2B, FAHD2A
Complex 00171.1: LCK, RFESD
Complex 00172.1: TFPT, ALDH7A1, CCDC85B
Complex 00173.1: PACS1, PACS2, LEAP2, WDR37
Complex 00174.1: PLAC8L1, ARHGEF26
Complex 00175.1: UTY, PAGR1
Complex 00176.1: PDCD1, SLC25A28
Complex 00177.1: ALOX5AP, FRA10AC1
Complex 00178.1: C5, APOC3, RBP4, SERPINA6, SERPINF2, SAA2, ITIH1, SAA4, UBE2U
Complex 00179.1: LRRFIP1, TMOD3
Complex 00180.1: NAPRT, EVL
Complex 00181.1: TFAP4, SLC25A43
Complex 00182.1: ZBED11, ZBED8L
Complex 00183.1: USP9Y, ZNF253, FAXC, PGBD2
Complex 00184.1: PDE9A, SPDEF, PRKG2, UNC119, AVPI1, CYS1, RNF34, RSPRY1, PSKH2, PALD1
Complex 00185.1: SLC40A1, PEMT
Complex 00186.1: ZNF714, ZNF223
Complex 00187.1: ADIPOQ, C1QTNF4
Complex 00188.1: RAD23A, RAD23B
Complex 00189.1: BCAR1, SH2D3C
Complex 00190.1: LIG4, IFFO1, XRCC4, IFFO2
Complex 00191.1: COL9A1, PPP1R12C
Complex 00192.1: CRYBA4, EML5, TCF7L2
Complex 00193.1: PRKD3, PRKD1, PRKD2
Complex 00194.1: QPRT, JMJD1C, HIPK2, RAD54L2
Complex 00195.1: CYP26A1, KCNS3
Complex 00196.1: UGT2B11, UGT2B10, UGT2B28
Complex 00197.1: SNRNP70, TRA2A
Complex 00198.1: CEACAM6, CFAP58, ELOA2
Complex 00199.1: DND1, LCMT1
